Reaction: GDP + beta-D-glucose + H(+) = GDP-alpha-D-glucose + H2O
Mass and charge balanced.

The same reaction in each source database:
- SABIO-RK: H2O + GDP-alpha-D-Glucose = GDP + beta-D-Glucose
- ModelSEED: H2O + GDP-glucose = GDP + beta-D-Glucose

Names: GDP-glucose glucohydrolase; GDP-glucosidase; R00337; guanosine diphosphate D-glucose glucohydrolase; guanosine diphosphoglucosidase
EC numbers: 3.2.1.42 (GDP-glucosidase); 3.6.1
Source identifiers: SABIO-RK 13610, ModelSEED rxn15038
MetaNetX MNXR132170
